A logical model


Species
- Delta: levels 0-1; fixed
- Dpp: levels 0-1; fixed
- En: levels 0-1; fixed
- Hh: levels 0-1; fixed
- Med: levels 0-1; fixed
- Pyr: levels 0-1; fixed
- Shn: levels 0-1; fixed
- Spi: levels 0-1; fixed
- SuH: levels 0-1; fixed
- Ths: levels 0-1; fixed
- Upd: levels 0-1; fixed
- Wg: levels 0-1; fixed
- Bap: levels 0-3
- Bin: levels 0-2
- Brk: levels 0-1
- Ci: levels 0-1
- Da: levels 0-1
- Dsix4: levels 0-1
- Dome: levels 0-1
- Der: levels 0-1
- Doc: levels 0-1
- Emc: levels 0-1
- E_S: levels 0-1
- Eve: levels 0-1
- Eya: levels 0-1
- Hbr: levels 0-1
- Htl: levels 0-1
- Hop: levels 0-1
- Mad: levels 0-1
- Mef2: levels 0-1
- Nicd: levels 0-1
- Notch: levels 0-1
- Pan: levels 0-1
- Pka: levels 0-1
- Pnr: levels 0-1
- Pnt: levels 0-2
- Poxm: levels 0-1
- Ptc: levels 0-1
- Ras: levels 0-2
- Rl: levels 0-2
- Slp: levels 0-1
- Smo: levels 0-1
- Srp: levels 0-2
- Stat92E: levels 0-1
- Tin: levels 0-2
- Tkv: levels 0-1
- Twi: levels 0-2
- Zfh1: levels 0-1

Logical rules
- Bap: level 1 if En = 0 and Med = 0 and Bin = 1 and Slp = 0 and Tin >= 1 or En = 0 and Med = 1 and Bin = 0 and Ci = 0 and Mad = 1 and Slp = 0 and Tin >= 1 or En = 0 and Med = 1 and Bin = 0 and Ci = 1 and Mad = 1 and Tin >= 1 or En = 0 and Med = 1 and Bin = 1 and Ci = 0 and Slp = 0 and Tin >= 1 or En = 0 and Med = 1 and Bin = 1 and Ci = 1 and Mad = 0 and Slp = 0 and Tin >= 1 or En = 0 and Med = 1 and Bin = 1 and Ci = 1 and Mad = 1 and Slp = 1 and Tin >= 1 or En = 1 and Med = 0 and Bin = 0 and Ci = 1 and Slp = 1 and Tin >= 1 or En = 1 and Med = 0 and Bin = 1 and Ci = 0 and Slp = 0 and Tin >= 1 or En = 1 and Med = 0 and Bin = 1 and Ci = 1 and Slp = 1 and Tin >= 1 or En = 1 and Med = 1 and Bin = 0 and Ci = 0 and Mad = 1 and Slp = 0 and Tin >= 1 or En = 1 and Med = 1 and Bin = 0 and Ci = 1 and Mad = 0 and Slp = 1 and Tin >= 1 or En = 1 and Med = 1 and Bin = 0 and Ci = 1 and Mad = 1 and Slp = 1 and Tin >= 1 or En = 1 and Med = 1 and Bin = 1 and Ci = 0 and Mad = 0 and Slp = 0 and Tin >= 1 or En = 1 and Med = 1 and Bin = 1 and Ci = 1 and Mad = 0 and Slp = 1 and Tin >= 1 or En = 1 and Med = 1 and Bin = 1 and Ci = 1 and Mad = 1 and Slp = 1 and Tin >= 1; level 2 if En = 0 and Med = 1 and Bin = 1 and Ci = 1 and Mad = 1 and Slp = 0 and Tin >= 1 or En = 1 and Med = 0 and Bin = 0 and Ci = 1 and Slp = 0 and Tin >= 1 or En = 1 and Med = 0 and Bin = 1 and Ci = 1 and Slp = 0 and Tin >= 1 or En = 1 and Med = 1 and Bin = 0 and Ci = 1 and Mad = 0 and Slp = 0 and Tin >= 1 or En = 1 and Med = 1 and Bin = 1 and Ci = 0 and Mad = 1 and Slp = 0 and Tin >= 1 or En = 1 and Med = 1 and Bin = 1 and Ci = 1 and Mad = 0 and Slp = 0 and Tin >= 1; level 3 if En = 0 and Med = 0 and Bin = 2 or En = 0 and Med = 1 and Bin = 2 or En = 1 and Med = 0 and Bin = 2 or En = 1 and Med = 1 and Bin = 0 and Ci = 1 and Mad = 1 and Slp = 0 and Tin >= 1 or En = 1 and Med = 1 and Bin = 1 and Ci = 1 and Mad = 1 and Slp = 0 and Tin >= 1 or En = 1 and Med = 1 and Bin = 2; otherwise 0
   inputs: En (activates), Med (activates), Bin (activates), Ci (activates), Mad (activates), Slp (inhibits), Tin (activates)
- Bin: level 1 if Bap >= 2; otherwise 0
   inputs: Bap (activates)
- Brk: level 1 if Med = 0 or Med = 1 and Shn = 0 or Med = 1 and Shn = 1 and Mad = 0; otherwise 0
   inputs: Med (inhibits), Shn (inhibits), Mad (inhibits)
- Ci: level 1 if Pka = 0; otherwise 0
   inputs: Pka (inhibits)
- Da: level 1 if Emc = 0; otherwise 0
   inputs: Emc (inhibits)
- Dsix4: level 1 if Med = 0 and Tin = 0 and Zfh1 = 1 or Med = 0 and Tin >= 1 or Med = 1 and Mad = 0 and Tin = 0 and Zfh1 = 1 or Med = 1 and Mad = 0 and Tin >= 1; otherwise 0
   inputs: Med (inhibits), Mad (inhibits), Tin (activates), Zfh1 (activates)
- Dome: level 1 if Upd = 1; otherwise 0
   inputs: Upd (activates)
- Der: level 1 if Spi = 1; otherwise 0
   inputs: Spi (activates)
- Doc: level 1 if Med = 1 and Mad = 1 and Pan = 1; otherwise 0
   inputs: Med (activates), Mad (activates), Pan (activates)
- Emc: level 1 if Nicd = 1; otherwise 0
   inputs: Nicd (activates)
- E_S: level 1 if SuH = 1 and Nicd = 1 and Stat92E = 1; otherwise 0
   inputs: SuH (activates), Nicd (activates), Stat92E (activates)
- Eve: level 1 if Med = 1 and Htl = 1 and Mad = 1 and Pan = 1 and Pnt >= 1 and Tin = 2 and Twi >= 1; otherwise 0
   inputs: Med (activates), Htl (activates), Mad (activates), Pan (activates), Pnt (activates), Tin (activates), Twi (activates)
- Eya: level 1 if Tin <= 1 and Twi >= 1 or Tin = 2; otherwise 0
   inputs: Tin (activates), Twi (activates)
- Hbr: level 1 if Htl = 1 and Pan = 1; otherwise 0
   inputs: Htl (activates), Pan (activates)
- Htl: level 1 if Pyr = 0 and Ths = 1 and Pan = 1 or Pyr = 1 and Ths = 0 and Pan = 1 or Pyr = 1 and Ths = 1; otherwise 0
   inputs: Pyr (activates), Ths (activates), Pan (activates)
- Hop: level 1 if Dome = 1; otherwise 0
   inputs: Dome (activates)
- Mad: level 1 if Tkv = 1; otherwise 0
   inputs: Tkv (activates)
- Mef2: level 1 if Tin = 0 and Twi = 2 or Tin >= 1; otherwise 0
   inputs: Tin (activates), Twi (activates)
- Nicd: level 1 if Notch = 1; otherwise 0
   inputs: Notch (activates)
- Notch: level 1 if Delta = 1; otherwise 0
   inputs: Delta (activates)
- Pan: level 1 if Wg = 1; otherwise 0
   inputs: Wg (activates)
- Pka: level 1 if Smo = 0; otherwise 0
   inputs: Smo (inhibits)
- Pnr: level 1 if Doc = 1 and Tin >= 1; otherwise 0
   inputs: Doc (activates), Tin (activates)
- Pnt: level 1 if Rl >= 1; otherwise 0
   inputs: Rl (activates)
- Poxm: level 1 if Med = 0 and Pan = 1 and Twi >= 1 or Med = 1 and Mad = 0 and Pan = 1 and Twi >= 1; otherwise 0
   inputs: Med (inhibits), Mad (inhibits), Pan (activates), Twi (activates)
- Ptc: level 1 if Hh = 0; otherwise 0
   inputs: Hh (inhibits)
- Ras: level 1 if Der = 1; otherwise 0
   inputs: Der (activates)
- Rl: level 1 if Ras >= 1; otherwise 0
   inputs: Ras (activates)
- Slp: level 1 if Pan = 1; otherwise 0
   inputs: Pan (activates)
- Smo: level 1 if Ptc = 0; otherwise 0
   inputs: Ptc (inhibits)
- Srp: level 1 if En = 0 and Med = 0 and Ci = 1 or En = 0 and Med = 1 and Ci = 1 and Mad = 0; level 2 if En = 1 and Med = 0 and Ci = 1 or En = 1 and Med = 1 and Ci = 1 and Mad = 0; otherwise 0
   inputs: En (activates), Med (inhibits), Ci (activates), Mad (inhibits)
- Stat92E: level 1 if Hop = 0 and Tin = 2 or Hop = 1; otherwise 0
   inputs: Hop (activates), Tin (activates)
- Tin: level 1 if Med = 0 and Mad = 1 and Tin = 0 and Twi >= 1 or Med = 0 and Mad = 1 and Tin >= 1 or Med = 1 and Mad = 1 and Pan = 0 or Med = 1 and Mad = 1 and Pan = 1 and Stat92E = 0; level 2 if Med = 1 and Mad = 1 and Pan = 1 and Stat92E = 1; otherwise 0
   inputs: Med (activates), Mad (activates), Pan (activates), Stat92E (activates), Tin (activates), Twi (activates)
- Tkv: level 1 if Dpp = 1; otherwise 0
   inputs: Dpp (activates)
- Twi: level 1 if Da = 0 and Slp = 1 and Twi >= 1 or Da = 1 and E_S = 0 and Slp = 0 and Twi >= 1 or Da = 1 and E_S = 1 and Slp = 1 and Twi >= 1; level 2 if Da = 1 and E_S = 0 and Slp = 1 and Twi >= 1; otherwise 0
   inputs: Da (activates), E_S (inhibits), Slp (activates), Twi (activates)
- Zfh1: level 1 if Twi >= 1; otherwise 0
   inputs: Twi (activates)

This is Mbodj2016 - Mesoderm specification during Drosophila development (SBML model, repository sybila/biodivine-boolean-models).



Mbodj2016 - Mesoderm specification during Drosophila development
This model is described in the article:
Qualitative Dynamical Modelling Can Formally Explain Mesoderm Specification and Predict Novel Developmental Phenotypes.
Mbodj A, Gustafson EH, Ciglar L, Junion G, Gonzalez A, Girardot C, Perrin L, Furlong EE, Thieffry D.
PLoS Comput. Biol. 2016 Sep; 12(9): e1005073
Abstract:
Given the complexity of developmental networks, it is often difficult to predict the effect of genetic perturbations, even within coding genes. Regulatory factors generally have pleiotropic effects, exhibit partially redundant roles, and regulate highly interconnected pathways with ample cross-talk. Here, we delineate a logical model encompassing 48 components and 82 regulatory interactions involved in mesoderm specification during Drosophila development, thereby providing a formal integration of all available genetic information from the literature. The four main tissues derived from mesoderm correspond to alternative stable states. We demonstrate that the model can predict known mutant phenotypes and use it to systematically predict the effects of over 300 new, often non-intuitive, loss- and gain-of-function mutations, and combinations thereof. We further validated several novel predictions experimentally, thereby demonstrating the robustness of model. Logical modelling can thus contribute to formally explain and predict regulatory outcomes underlying cell fate decisions.